MNXR94846: Transport of 3-(4-hydroxyphenyl)pyruvate

Reaction: 3-(4-hydroxyphenyl)pyruvate [side 1] = 3-(4-hydroxyphenyl)pyruvate [side 2]
Mass and charge balanced. Transport between compartments.

The same reaction in each source database:
- BiGG 34HPPte (Transport of 3-(4-hydroxyphenyl)pyruvate): 3-(4-Hydroxyphenyl)pyruvate [cytosol] = 3-(4-Hydroxyphenyl)pyruvate [extracellular]
- BiGG EX_34hpp_e (Exchange of 3-(4-hydroxyphenyl)pyruvate): 3-(4-Hydroxyphenyl)pyruvate [model boundary] = 3-(4-Hydroxyphenyl)pyruvate [extracellular]
- ModelSEED rxn29364 (TRANS-RXNAVI-26408.ce.brachyexp.P-HYDROXY-PHENYLPYRUVATE_P-HYDROXY-PHENYLPYRUVATE): p-hydroxyphenylpyruvate [outside] = p-hydroxyphenylpyruvate [inside]
- VMH 34HPPte: 3-(4-hydroxyphenyl)pyruvate [extracellular] => 3-(4-hydroxyphenyl)pyruvate [cytosol]
